Participants:
- lactamide: CHEBI:75144; formula C3H7NO2, charge 0
- H2O [water]: CHEBI:15377; formula H2O, charge 0; SMILES O
- lactate: CHEBI:24996; formula C3H5O3, charge -1; SMILES CC(O)C(=O)[O-]
- NH4(+) [ammonium]: CHEBI:28938; formula H4N, charge 1; SMILES [NH4+]
Status: approved, chemically balanced.

Literature: PMID:11453462

These participants make up RHEA:87039: lactamide + H2O = lactate + NH4(+)
Specific form of: a monocarboxylic acid amide + H2O = a monocarboxylate + NH4(+) (RHEA:12020)
